Network: ALG11 deficiency in N-glycan precursor biosynthesis
KEGG network element N00662, Homo sapiens
Type: Variant

[Definition]
P-Dol -- ALG7 >> (ALG13+ALG14) >> ALG1 >> ALG2 >> ALG11*

[Steps]
1. P-Dol (Dolichyl phosphate) is processed by ALG7 (DPAGT1), then (ALG13+ALG14), then ALG1, then ALG2.
2. The mutant ALG11* fails to act on the product of ALG2.

[Variants]
440138v1  ALG11 deficiency

[Metabolites]
Dolichyl phosphate (C00110)

[Genes]
ALG7; dolichyl-phosphate N-acetylglucosaminephosphotransferase 1 (GeneID 1798)
ALG13; UDP-N-acetylglucosaminyltransferase subunit (GeneID 79868)
ALG14; UDP-N-acetylglucosaminyltransferase subunit (GeneID 199857)
ALG1; chitobiosyldiphosphodolichol beta-mannosyltransferase (GeneID 56052)
ALG2; alpha-1,3/1,6-mannosyltransferase (GeneID 85365)
ALG11; alpha-1,2-mannosyltransferase (GeneID 440138)

[Network maps]
N-Glycan precursor biosynthesis (nt06015)

[Pathways]
N-Glycan biosynthesis (hsa00510)

[Diseases]
Congenital disorders of glycosylation type I (H00118)

[References]
Thiel C et al. Improved diagnostics lead to identification of three new patients with congenital disorder of glycosylation-Ip. Hum Mutat 33:485-7 (2012) doi:10.1002/humu.22019
